Pathway: glycogen biosynthesis
Organism: Deinococcus radiodurans (strain ATCC 13939 / DSM 20539 / JCM 16871 / CCUG 27074 / LMG 4051 / NBRC 15346 / NCIMB 9279 / VKM B-1422 / R1)

Class: Glycan biosynthesis

Member: Glycogen synthase, gene glgA (DR_0594), UniProt Q9RWS1, EC 2.4.1.21
  [(1->4)-alpha-D-glucosyl](n) + ADP-alpha-D-glucose = [(1->4)-alpha-D-glucosyl](n+1) + ADP + H(+) [RHEA:18189]
  Evidence for the pathway: by sequence model
Member: 1,4-alpha-glucan branching enzyme GlgB, gene glgB (DR_1848), UniProt Q9RTB7, EC 2.4.1.18
  Transfers a segment of a (1->4)-alpha-D-glucan chain to a primary hydroxy group in a similar glucan chain.
  Function: Catalyzes the formation of the alpha-1,6-glucosidic linkages in glycogen by scission of a 1,4-alpha-linked oligosaccharide from growing alpha-1,4-glucan chains and the subsequent attachment of the oligosaccharide to the alpha-1,6 position.
  Evidence for the pathway: by sequence model
Member: Glucose-1-phosphate adenylyltransferase, gene glgC (DR_1689), UniProt Q9RTR7, EC 2.7.7.27
  alpha-D-glucose 1-phosphate + ATP + H(+) = ADP-alpha-D-glucose + diphosphate [RHEA:12120]
  Function: Involved in the biosynthesis of ADP-glucose, a building block required for the elongation reactions to produce glycogen. Catalyzes the reaction between ATP and alpha-D-glucose 1-phosphate (G1P) to produce pyrophosphate and ADP-Glc.
  Evidence for the pathway: by sequence model
